MNXR148514: alpha-galactosidase

Reaction: D-galactose + Galactosylceramide = Galabiosylceramide + H2O
Not balanced or not checked.
Compounds:
- D-galactose (MNXM1108176; chebi:4139), C6H12O6, charge 0, SMILES OC[C@H]1OC(O)[C@H](O)[C@@H](O)[C@H]1O
- Galactosylceramide (MNXM728865; keggG:G11121)
- Galabiosylceramide (MNXM732118; keggG:G00497)
- H2O (WATER; mnx:WATER), H2O, charge 0, SMILES [H]O[H]
EC numbers: 3.2.1.22 (alpha-galactosidase)

The same reaction in each source database:
- KEGG R06094: Galabiosylceramide + H2O <=> Galactosylceramide + D-Galactose
